Text mining of the figure suggests these Homo sapiens genes: MGA, GNAL, OGT, OGA, PSPH

Caption: Hexose Shuttles Interact with Amino Acids and Regulate Membrane Transporters and The Hexosamine Biosynthetic Pathway: Glutamine activates the rate limiting enzyme of the hexosamine biosynthetic pathway (GFAT) in response to the depleting levels of 2-oxoglutarate (2-OG), which in a series of reactions involving the fatty acid β-oxidation and the nucleotide uridine trisphosphate (UTP) produces the UDP-N acetyl glucosamine (UDPGlcNAc). UDPGlcNAc is the substrate for O-linked glycosylation (OGlcNAc) and N-linked GlcNAc (NGlcNAc) of several membrane proteins and transcription factors. Glycosylation of the multifunctional surface antigen and the Solute Carrier Family 3 Member 2 (SLC3A2/ 4F2HC/CD98), which complexes with the glutamine, cysteine and the essential amino acids transporters across the plasma membrane involved in the de novo fatty acid and the cholesterol biosynthesis (see the text) b Serine-Glycine (One Carbon Metabolic) Biosynthetic Pathway: TIGAR mediated inhibition of kinase activity of PFK2/FBP2 inhibits the PFK1 and tyrosine phosphorylation downregulates the PKM2, which results in the accumulation of the phosphoenolpyruvate (PEP). PEP accumulation activates the reversible reactions and increase the levels of 3-phosphoglycerate. The enzyme phosphoglycerate dehydrogenase (PHGDH) diverts the 3-phosphoglycerate to activate the serine-glycine (one-carbon metabolic) biosynthetic pathway. The one-carbon metabolic pathway activates multiple pathways for the synthesis of the nucleotides, phospholipids, inositol phosphates, S adenosine methionine, and the creatine phosphate (PCr), which are involved in the whole carbon metabolic homeostasis (see the text)
Paper: The Role of Pi, Glutamine and the Essential Amino Acids in Modulating the Metabolism in Diabetes and Cancer. Lakshmipathi Vadlakonda, et al. J Diabetes Metab Disord. 2020 Dec;19(2):1731-1775. PMC7843791, F2
Pathway figure: Pi, Glutamine and the Essential Amino Acids in Modulating the Metabolism in Diabetes and Cancer
